Vmn1r83 (MGI:MGI:2159647)
GO-CAM causal activity model. Organism: Mus musculus.

Annotated activities:
- Vmn1r83 acts causally upstream of or within response to pheromone [PMID 11802169]
- Vmn1r83 has pheromone binding [PMID 11802169]
- Vmn1r83 has pheromone receptor activity [PMID 11802169]
Other statements:
- Vmn1r83 (located in plasma membrane) [PMID 11802169]